Sugar Metabolism in Mycobacterium tuberculosis H37Rv
Subsystem of iNJ661, a genome-scale metabolic model of Mycobacterium tuberculosis H37Rv. It holds 37 reactions and 35 genes.

reaction | equation | compartment | EC | gene rule | PMID
THZSN | L-Cysteine + 1-deoxy-D-xylulose + L-Tyrosine → 4-Hydroxy-benzyl alcohol + 4-Methyl-5-(2-hydroxyethyl)-thiazole + CO2 + H2O + H+ + Ammonium + Pyruvate | cytosol | - | thiG | -
THZPSN: Thiazole phosphate synthesis | ATP + L-Cysteine + 1-deoxy-D-xylulose 5-phosphate + L-Tyrosine → 4-Hydroxy-benzyl alcohol + 4-Methyl-5-(2-phosphoethyl)-thiazole + L-Alanine + AMP + CO2 + H2O + H+ + Diphosphate | cytosol | - | thiG | -
PMANM: Phosphomannomutase | D-Mannose 1-phosphate ⇌ D-Mannose 6-phosphate | cytosol | 5.4.2.8 | pmmA or pmmB or mrsA | -
MN6PP: Mannose 6-phosphate phosphatase | H2O + D-Mannose 6-phosphate → D-Mannose + Phosphate | cytosol | - | Rv1692 | -
MAN6PI: Mannose-6-phosphate isomerase | D-Mannose 6-phosphate ⇌ D-Fructose 6-phosphate | cytosol | 5.3.1.8 | manA | -
MOTS | Maltoheptaose → Maltooligosyltrehalose | cytosol | - | treY | -
MOTH | H2O + Maltooligosyltrehalose → Maltopentaose + Trehalose | cytosol | - | treZ | -
MTI: Maltose trehalose isomerase | Trehalose ⇌ Maltose | cytosol | 5.4.99.16 | treS | -
MALT: Alpha glucosidase | H2O + Maltose → 2 D-Glucose | cytosol | 3.2.1.20 | aglA | -
MMSAD3: Methylmalonate-semialdehyde dehydrogenase (malonic semialdehyde) | CoA + Malonate semialdehyde + NAD+ → Acetyl-CoA + CO2 + NADH | cytosol | 1.2.1.18, 1.2.1.27 | mmsA | -
G1PACT: Glucosamine-1-phosphate N-acetyltransferase | Acetyl-CoA + D-Glucosamine 1-phosphate → N-Acetyl-D-glucosamine 1-phosphate + CoA + H+ | cytosol | 2.3.1.4, 2.3.1.157 | glmU | -
UAGDP: UDP-N-acetylglucosamine diphosphorylase | N-Acetyl-D-glucosamine 1-phosphate + H+ + UTP → Diphosphate + UDP-N-acetyl-D-glucosamine | cytosol | 2.7.7.23 | glmU | -
UAGCVT: UDP-N-acetylglucosamine 1-carboxyvinyltransferase | Phosphoenolpyruvate + UDP-N-acetyl-D-glucosamine → Phosphate + UDP-N-acetyl-3-O-(1-carboxyvinyl)-D-glucosamine | cytosol | 2.5.1.7 | murA | -
UAPGR: UDP-N-acetylenolpyruvoylglucosamine reductase | H+ + NADPH + UDP-N-acetyl-3-O-(1-carboxyvinyl)-D-glucosamine → NADP+ + UDP-N-acetylmuramate | cytosol | 1.3.1.98 | murB | -
ACGAMPM: Phosphoacetylglucosamine mutase | N-Acetyl-D-glucosamine 6-phosphate ⇌ N-Acetyl-D-glucosamine 1-phosphate | cytosol | 5.4.2.3 | mrsA | -
MMSAD2: Methylmalonate-semialdehyde dehydrogenase (propanol) | CoA + NAD+ + Propanal → H+ + NADH + Propanoyl-CoA | cytosol | 1.2.1.87 | mmsA | -
PPCOAC: Propionyl-CoA carboxylase | ATP + Bicarbonate + Propanoyl-CoA → ADP + H+ + (S)-Methylmalonyl-CoA + Phosphate | cytosol | 6.4.1.3 | (accA3 and accD2) or (accA2 and accD2) or (accA1 and accD6) or (accA2 and accD1) | -
MMSAD1: Methylmalonate semialdehyde dehydrogenase | 2-Methyl-3-oxopropanoate + CoA + NAD+ → CO2 + NADH + Propanoyl-CoA | cytosol | 1.2.1.27 | mmsA | -
MAN1PT2: Mannose-1-phosphate guanylyltransferase (GDP) | GDP + H+ + D-Mannose 1-phosphate → GDP-D-mannose + Phosphate | cytosol | 2.7.7.22 | manB | -
GMAND: GDP-D-mannose dehydratase | GDP-D-mannose → GDP-4-dehydro-6-deoxy-D-mannose + H2O | cytosol | 4.2.1.47 | gca or gmdA | -
GFUCS: GDP-L-fucose synthase | GDP-4-dehydro-6-deoxy-D-mannose + H+ + NADPH → GDP-L-fucose + NADP+ | cytosol | 1.1.1.271 | epiA | -
MAN1PT: Mannose 1 phosphate guanylyltransferase | GTP + H+ + D-Mannose 1-phosphate → GDP-D-mannose + Diphosphate | cytosol | 2.7.7.13 | manB | -
XYLK: Xylulokinase | ATP + D-Xylulose → ADP + H+ + D-Xylulose 5-phosphate | cytosol | 2.7.1.17 | xylB | -
LACZ: B-galactosidase | H2O + Lactose → D-Galactose + D-Glucose | cytosol | 3.2.1.23, 3.2.1.108 | - | -
GALKr: Galactokinase | ATP + D-Galactose ⇌ ADP + Alpha-D-Galactose 1-phosphate + H+ | cytosol | 2.7.1.6 | galK | -
GLCP: Glycogen phosphorylase | Glycogen + Phosphate → D-Glucose 1-phosphate | cytosol | - | glgP | -
GLGC: Glucose-1-phosphate adenylyltransferase | ATP + D-Glucose 1-phosphate + H+ → ADPglucose + Diphosphate | cytosol | 2.7.7.27 | glgC | -
GALUi: UTP-glucose-1-phosphate uridylyltransferase (irreversible) | D-Glucose 1-phosphate + H+ + UTP → Diphosphate + UDPglucose | cytosol | 2.7.7.9, 2.7.7.64 | galU | -
GLYK: Glycerol kinase | ATP + Glycerol → ADP + Glycerol 3-phosphate + H+ | cytosol | 2.7.1.30 | glpK | -
DGC3D | 2-Deoxy-D-gluconate + NAD+ → 3-Dehydro-2-deoxy-D-gluconate + H+ + NADH | cytosol | 1.1.1.125 | Rv1928c or Rv1714 | -
FCLPA: L-fuculose 1-phosphate aldolase | L-Fuculose 1-phosphate ⇌ Dihydroxyacetone phosphate + L-Lactaldehyde | cytosol | 4.1.2.17 | fucA | -
ARAI: L-arabinose isomerase | L-Arabinose ⇌ L-Ribulose | cytosol | 5.3.1.4, 5.3.1.5 | - | -
RBK_L1: L-ribulokinase (L-ribulose) | ATP + L-Ribulose ⇌ ADP + H+ + L-Ribulose 5-phosphate | cytosol | 2.7.1.16 | - | -
ARABDI: L-fucose isomerase | D Arabinose ⇌ D-Ribulose | cytosol | 5.3.1.3 | - | -
RBK_Dr: D-ribulokinase (D-ribulose) | ATP + D-Ribulose ⇌ ADP + H+ + D-Ribulose 5-phosphate | cytosol | 2.7.1.16, 2.7.1.47 | - | -
ACS2: Acetyl-CoA synthase (propionate) | ATP + CoA + Propionate (n-C3:0) → AMP + Propanoyl-CoA + Diphosphate | cytosol | 6.2.1.17 | acs | -
AGDC: N-acetylglucosamine-6-phosphate deacetylase | N-Acetyl-D-glucosamine 6-phosphate + H2O → Acetate + D-Glucosamine 6-phosphate | cytosol | 3.5.1.25 | nagA | -

Genes: thiG, pmmA, pmmB, mrsA, accA3, accD2, accA2, accA1, accD6, accD1, treY, treZ, Rv1692, mmsA, murB, glmU, murA, manA, manB, xylB, aglA, glgC, glgP, epiA, galU, galK, treS, gca, gmdA, glpK, Rv1928c, Rv1714, fucA, acs, nagA